MetaCyc pathway: secologanin and strictosidine biosynthesis

21 reactions in ModelSEED biochemistry, ordered through shared intermediates.

1. rxn00484 | L-Tryptophan decarboxy-lyase | L-Tryptophan + H+ => CO2 + Tryptamine | EC 4.1.1.105, 4.1.1.28
2. rxn02655 | 3-alpha(S)-Strictosidine tryptamine-lyase | Tryptamine + Secologanin => H2O + Strictosidine | EC 4.3.3.2
3. rxn12058 | geranyl-diphosphate diphosphohydrolase | H2O + Geranyldiphosphate => PPi + Geraniol | EC 3.1.7.11, 3.1.7.3
4. rxn24680 | geraniol 8-hydroxylase | NADPH + O2 + H+ + Geraniol => H2O + NADP + 8-Hydroxygeraniol | EC 1.14.13.152
5. rxn16766 | (6E)-8-hydroxygeraniol:NADP+ oxidoreductase | NADP + 8-Hydroxygeraniol <=> NADPH + H+ + (6E)-8-Hydroxygeranial | EC 1.1.1.-, 1.1.1.324; dG'0 6.9 +/- 0.3 kcal/mol (eQuilibrator)
6. rxn16767 | (6E)-8-hydroxygeranial:NADP+ oxidoreductase | NADP + (6E)-8-Hydroxygeranial <=> NADPH + H+ + 8-Oxogeranial | EC 1.1.1.-, 1.1.1.324; dG'0 6.9 +/- 0.3 kcal/mol (eQuilibrator)
7. rxn25523 | RXN-9371.c | 8-Oxogeranial => 7-deoxyloganetate
8. rxn25524 | RXN-9372.c | 7-deoxyloganetate + UDP-GLUCOSE <=> UDP + H+ + 7-Deoxyloganate | EC 2.4.1.-; dG'0 -2.1 +/- 0.5 kcal/mol (eQuilibrator)
9. rxn04065 | 7-deoxyloganate,NADPH:oxygen oxidoreductase (7a-hydroxylating) | NADPH + O2 + H+ + 7-Deoxyloganate => H2O + NADP + Loganate | EC 1.14.13.74
10. rxn02535 | S-Adenosyl-L-methionine:loganate 11-O-methyltransferase | S-Adenosyl-L-methionine + Loganate <=> S-Adenosyl-homocysteine + Loganin | EC 2.1.1.50
11. rxn02536 | loganin:oxygen oxidoreductase (ring cleaving) | NADPH + O2 + H+ + Loganin => 2 H2O + NADP + Secologanin | EC 1.3.3.9
12. rxn16768 | (6E)-8-hydroxygeraniol:NADP+ oxidoreductase | NADP + 8-Hydroxygeraniol <=> NADPH + H+ + (6E)-8-oxogeraniol | EC 1.1.1.-, 1.1.1.324; dG'0 6.9 +/- 0.3 kcal/mol (eQuilibrator)
13. rxn16769 | (6E)-8-oxogeraniol:NADP+ oxidoreductase | NADP + (6E)-8-oxogeraniol <=> NADPH + H+ + 8-Oxogeranial | EC 1.1.1.-, 1.1.1.324; dG'0 6.9 +/- 0.3 kcal/mol (eQuilibrator)
14. rxn42507 | unnamed reaction | H+ + 8-Oxogeranial + NADH-P-OR-NOP <=> NAD-P-OR-NOP + (+)-cis,trans-nepetalactol | EC 1.3.1.99
15. rxn45092 | unnamed reaction | O2 + Reduced flavin + (+)-cis,trans-nepetalactol <=> H2O + H+ + Flavin + 7-deoxyloganetic alcohol
16. rxn43377 | unnamed reaction | O2 + Reduced flavin + 7-deoxyloganetic alcohol <=> 2 H2O + H+ + Flavin + (1R,4aS,7S,7aR)-1-hydroxy-7-methyl-1,4a,5,6,7,7a-hexahydrocyclopenta[c]pyran-4-carbaldehyde
17. rxn46426 | unnamed reaction | O2 + Reduced flavin + (1R,4aS,7S,7aR)-1-hydroxy-7-methyl-1,4a,5,6,7,7a-hexahydrocyclopenta[c]pyran-4-carbaldehyde <=> H2O + 2 H+ + Flavin + 7-deoxyloganetate
18. rxn37411 | RXN-9372.c.metaexp.CPD-12575 | UDP-glucose + 7-deoxyloganetate <=> UDP + H+ + 7-Deoxyloganate | EC 2.4.1.-, 2.4.1.323; dG'0 -1.4 +/- 0.6 kcal/mol (eQuilibrator)
19. rxn43337 | unnamed reaction | O2 + 7-Deoxyloganate + Reduced flavin <=> H2O + H+ + Loganate + Flavin | EC 1.14.14.cm
20. rxn41041 | unnamed reaction | O2 + Geraniol + Reduced flavin <=> H2O + H+ + Flavin + 8-Hydroxygeraniol | EC 1.14.14.83
21. rxn43997 | unnamed reaction | O2 + Loganin + Reduced flavin <=> 2 H2O + H+ + Secologanin + Flavin

Classes: Terpenoid Alkaloid Biosynthesis; Indole Alkaloid Biosynthesis; Alkaloid Biosynthesis; Nitrogen-Containing Secondary Compound Biosynthesis; Terpenoid Biosynthesis; Secondary Metabolite Biosynthesis